MNXR134856: 4-methyl-3-oxo-hexanoyl-ACP:malonyl-[acyl-carrier-protein] C-acyltransferase (decarboxylating)

Reaction: 4-methyl-3-oxo-hexanoyl-ACP (MNXM10219) + CO2 (MNXM13) + ACP (MNXM740696) = Malonyl-acyl-carrierprotein- (MNXM731940) + 2-methylbutyryl-ACP (MNXM9860)
Not balanced or not checked.
Compounds:
- 4-methyl-3-oxo-hexanoyl-ACP (MNXM10219; seedM:cpd11496)
- CO2 (MNXM13; chebi:16526), CO2, charge 0, SMILES O=C=O
- ACP (MNXM740696; seedM:cpd11493)
- Malonyl-acyl-carrierprotein- (MNXM731940; seedM:cpd11492)
- 2-methylbutyryl-ACP (MNXM9860; seedM:cpd11495)
EC numbers: 2.3.1.0

The same reaction in each source database:
- ModelSEED rxn05359 (4-methyl-3-oxo-hexanoyl-ACP:malonyl-[acyl-carrier-protein] C-acyltransferase (decarboxylating)): Malonyl-acyl-carrierprotein- + 2-methylbutyryl-ACP = CO2 + ACP + 4-methyl-3-oxo-hexanoyl-ACP
